RHEA:44764: 2-methoxy-6-polyprenyl-1,4-benzoquinol methylase

Enzyme classification: EC 2.1.1.201, 2-methoxy-6-polyprenyl-1,4-benzoquinol methylase
Equation: 2-methoxy-6-(all-trans-decaprenyl)benzene-1,4-diol + S-adenosyl-L-methionine = 5-methoxy-2-methyl-3-(all-trans-decaprenyl)benzene-1,4-diol + S-adenosyl-L-homocysteine + H(+)
Participants:
- 2-methoxy-6-(all-trans-decaprenyl)benzene-1,4-diol [2-decaprenyl-6-methoxyhydroquinone]: CHEBI:64180; formula C57H88O3, charge 0; SMILES COc1cc(O)cc(C/C=C(\C)CC/C=C(\C)CC/C=C(\C)CC/C=C(\C)CC/C=C(\C)CC/C=C(\C)CC/C=C(\C)CC/C=C(\C)CC/C=C(\C)CCC=C(C)C)c1O
- S-adenosyl-L-methionine [S-adenosyl-L-methionine zwitterion]: CHEBI:59789; formula C15H23N6O5S, charge 1; SMILES C[S+](CC[C@H]([NH3+])C(=O)[O-])C[C@H]1O[C@@H](n2cnc3c(N)ncnc32)[C@H](O)[C@@H]1O
- 5-methoxy-2-methyl-3-(all-trans-decaprenyl)benzene-1,4-diol [2-decaprenyl-6-methoxy-3-methylhydroquinone]: CHEBI:64181; formula C58H90O3, charge 0; SMILES COc1cc(O)c(C)c(C/C=C(\C)CC/C=C(\C)CC/C=C(\C)CC/C=C(\C)CC/C=C(\C)CC/C=C(\C)CC/C=C(\C)CC/C=C(\C)CC/C=C(\C)CCC=C(C)C)c1O
- S-adenosyl-L-homocysteine [S-adenosyl-L-homocysteine zwitterion]: CHEBI:57856; formula C14H20N6O5S, charge 0; SMILES Nc1ncnc2c1ncn2[C@@H]1O[C@H](CSCC[C@H]([NH3+])C(=O)[O-])[C@@H](O)[C@H]1O
- H(+) [hydron]: CHEBI:15378; formula H, charge 1; SMILES [H+]
Reaction SMILES (left to right): COC1=C(O)C(C/C=C(\C)CC/C=C(\C)CC/C=C(\C)CC/C=C(\C)CC/C=C(\C)CC/C=C(\C)CC/C=C(\C)CC/C=C(\C)CC/C=C(\C)CCC=C(C)C)=CC(O)=C1.C[S+](CC[C@H]([NH3+])C(=O)[O-])C[C@H]1O[C@@H](N2C=NC3=C2N=CN=C3N)[C@H](O)[C@@H]1O>>COC1=C(O)C(C/C=C(\C)CC/C=C(\C)CC/C=C(\C)CC/C=C(\C)CC/C=C(\C)CC/C=C(\C)CC/C=C(\C)CC/C=C(\C)CC/C=C(\C)CCC=C(C)C)=C(C)C(O)=C1.NC1=NC=NC2=C1N=CN2[C@@H]1O[C@H](CSCC[C@H]([NH3+])C(=O)[O-])[C@@H](O)[C@H]1O.[H+]
Status: approved, chemically balanced.
Gene Ontology function: GO:0008425 2-methoxy-6-polyprenyl-1,4-benzoquinol methyltransferase activity
Cross-references: Reactome R-HSA-2162188.6; MetaCyc RXN-9235
Specific form of: a 2-methoxy-6-(all-trans-polyprenyl)benzene-1,4-diol + S-adenosyl-L-methionine = a 5-methoxy-2-methyl-3-(all-trans-polyprenyl)benzene-1,4-diol + S-adenosyl-L-homocysteine + H(+) (RHEA:28286)

Enzymes curated in Swiss-Prot (6 proteins, 6 organisms):
- Bos taurus (Bovine): COQ5, 2-methoxy-6-polyprenyl-1,4-benzoquinol methylase, mitochondrial (Q0P5A2; by sequence model)
- Homo sapiens (Human): COQ5, 2-methoxy-6-polyprenyl-1,4-benzoquinol methylase, mitochondrial (Q5HYK3; curator inference; PMID:38425362)
- Mus musculus (Mouse): Coq5, 2-methoxy-6-polyprenyl-1,4-benzoquinol methylase, mitochondrial (Q9CXI0; by sequence model)
- Pongo abelii (Sumatran orangutan) (Pongo pygmaeus abelii): COQ5, 2-methoxy-6-polyprenyl-1,4-benzoquinol methylase, mitochondrial (Q5RBK6; by sequence model)
- Rattus norvegicus (Rat): Coq5, 2-methoxy-6-polyprenyl-1,4-benzoquinol methylase, mitochondrial (Q4G064; by sequence model)
- Schizosaccharomyces pombe (strain 972 / ATCC 24843) (Fission yeast): coq5, 2-methoxy-6-polyprenyl-1,4-benzoquinol methylase, mitochondrial (P87230; by sequence model)

Literature: PMID:25152161
